S-(6-hydroxy-4-methylhexan-4-yl)-L-cysteinylglycine biosynthesis

Organisms with evidence: not recorded in this copy
Source: MetaCyc
The source copy stores no step order; order and directions below are inferred from shared metabolites.

Identifier: PWY-8301
Synonyms: S-(6-hydroxy-4-methylhexan-4-yl)-L-cysteinylglycine biosynthesis,3-methyl-3-sulfanylhexan-1-ol-[Cys-Gly] biosynthesis; Cys-Gly-3M3SH biosynthesis
Pathway class: Sulfur-Containing Secondary Compound Biosynthesis
Expected taxonomic range: Primates

Steps:
1. 3-(glutathion-S-yl)-3-methylhexan-1-ol [out] + ATP + H2O => 3-(glutathion-S-yl)-3-methylhexan-1-ol + ADP + phosphate + H+ (EC 7.6.2.3; RXN-19605)
   enzyme: multidrug resistance-associated protein 1, gene not recorded
2. 3-(glutathion-S-yl)-3-methylhexan-1-ol + H2O => S-(6-hydroxy-4-methylhexan-4-yl)-L-cysteinylglycine + L-glutamate (EC 3.4.19.13; RXN-19604)
   enzyme: 3-(glutathion-S-yl)-3-methylhexan-1-ol γ-glutamate hydrolase, gene not recorded
